RHEA:36095: salicylate carboxymethyltransferase

Enzyme classification: EC 2.1.1.274, salicylate carboxymethyltransferase
Equation: salicylate + S-adenosyl-L-methionine = methyl salicylate + S-adenosyl-L-homocysteine
Participants:
- salicylate: CHEBI:30762; formula C7H5O3, charge -1; SMILES O=C([O-])c1ccccc1O
- S-adenosyl-L-methionine [S-adenosyl-L-methionine zwitterion]: CHEBI:59789; formula C15H23N6O5S, charge 1; SMILES C[S+](CC[C@H]([NH3+])C(=O)[O-])C[C@H]1O[C@@H](n2cnc3c(N)ncnc32)[C@H](O)[C@@H]1O
- methyl salicylate: CHEBI:31832; formula C8H8O3, charge 0; SMILES COC(=O)c1ccccc1O
- S-adenosyl-L-homocysteine [S-adenosyl-L-homocysteine zwitterion]: CHEBI:57856; formula C14H20N6O5S, charge 0; SMILES Nc1ncnc2c1ncn2[C@@H]1O[C@H](CSCC[C@H]([NH3+])C(=O)[O-])[C@@H](O)[C@H]1O
Reaction SMILES (left to right): O=C([O-])C1=C(O)C=CC=C1.C[S+](CC[C@H]([NH3+])C(=O)[O-])C[C@H]1O[C@@H](N2C=NC3=C2N=CN=C3N)[C@H](O)[C@@H]1O>>COC(=O)C1=C(O)C=CC=C1.NC1=NC=NC2=C1N=CN2[C@@H]1O[C@H](CSCC[C@H]([NH3+])C(=O)[O-])[C@@H](O)[C@H]1O
Status: approved, chemically balanced.
Cross-references: MetaCyc RXN-6723; KEGG R10448

Enzymes curated in Swiss-Prot (5 proteins, 4 organisms):
- Arabidopsis thaliana (Mouse-ear cress): BSMT1, Salicylate/benzoate carboxyl methyltransferase (Q6XMI3; experimental; PMID:14617060)
- Clarkia breweri (Fairy fans) (Eucharidium breweri): SAMT, Salicylate carboxymethyltransferase (Q9SPV4; experimental; PMID:12897246)
- Petunia hybrida (Petunia): BSMT2, S-adenosyl-L-methionine:benzoic acid/salicylic acid carboxyl methyltransferase 2 (Q84UB4; physiological direction left-to-right; experimental; PMID:14630969); BSMT1, S-adenosyl-L-methionine:benzoic acid/salicylic acid carboxyl methyltransferase 1 (Q84UB5; physiological direction left-to-right; experimental; PMID:14630969)
- Zea mays (Maize): AAMT3, Anthranilate O-methyltransferase 3 (D9J100; experimental; PMID:20519632)

Literature: PMID:14617060
